Methapyrilene
Mus musculus, Comparative Toxicogenomics Database, MeSH D008701

Methapyrilene results in increased expression of protein:
- Srxn1 (PMID 27358234)
